Reaction: ATP + Hydroxylamine + D-Aspartate <-> ADP + Phosphate + D-Aspartylhydroxamate (SABIO-RK)

Enterococcus hirae: D-aspartate ligase (EC 6.3.1.12). Source: Activation of D-aspartic acid for incorporation into peptidoglycan (PMID 4262567).
  - Hydroxylamine + D-Aspartate + ATP => Phosphate + ADP + D-Aspartylhydroxamate; rate law Michaelis-Menten; pH 7.5, 37 °C; concentration(Hydroxylamine) 1 M, Km(D-Aspartate) 0.0028 M, Vmax 1.667e-05 katal g^-1, concentration(D-Aspartate) 0 to 0.04 M, concentration(ATP) 0.02 M
  - ATP + D-Aspartate + Hydroxylamine => ADP + Phosphate + D-Aspartylhydroxamate; rate law Michaelis-Menten; pH 7.5, 37 °C; concentration(ATP) 0 to 0.02 M, concentration(D-Aspartate) 0.1 M, Vmax 1.667e-05 katal g^-1, Km(ATP) 0.00062 M, concentration(Hydroxylamine) 1 M